Kinase: IKBKE (inhibitor of nuclear factor kappa B kinase subunit epsilon)
Species: Homo sapiens
Database: PhosphoSitePlus kinase-substrate dataset
Notation: residue and position, then seven residues on each side, with modifiable residues in lower case

Substrates (24):
- AKT1 (AKT serine/threonine kinase 1): S473 RPHFPQFsysAsGtA in Pkinase_C (in vivo and in vitro); T308 kDGAtMKtFCGtPEy in Pkinase (in vivo and in vitro)
- ASB8 (ankyrin repeat and SOCS box containing 8): S17 QSIQSKYsLSERLIR (in vivo)
- CDK2AP1 (cyclin dependent kinase 2 associated protein 1): S46 LSDYGPPsLGYTQGT in CDK2AP (in vitro)
- DDX3X (DEAD-box helicase 3 X-linked): S102 rFDDrGrsDyDGIGs (in vivo and in vitro)
- ESR1 (estrogen receptor 1): S167 GGRERLAsTNDkGSM in Oest_recep (in vivo and in vitro)
- FAF1 (Fas associated factor 1): S556 EREAIRLsLEQALPP (in vivo and in vitro)
- FERMT2 (FERM domain containing kindlin 2): S159 KkkLDDQsEDEALEL (in vivo and in vitro)
- FOXO3 (forkhead box O3): S644 GLDFNFDsLISTQNV in FOXO-TAD (in vivo and in vitro)
- GSK3A (glycogen synthase kinase 3 alpha): S21 sGrARtssFAEPGGG (in vivo)
- HTT (huntingtin): S13 kLMkAFEsLksFQQQ (in vivo)
- IKBKE (inhibitor of nuclear factor kappa B kinase subunit epsilon): T501 ELRSRLRtLAEVLSR in TBK1_CCD1 (in vivo and in vitro)
- IRF1 (interferon regulatory factor 1): S219 FQVsPMPsTsEATTD (in vivo and in vitro); S215 DLYNFQVsPMPsTsE (in vivo and in vitro); S221 VsPMPsTsEATTDED (in vivo and in vitro)
- IRF3 (interferon regulatory factor 3): S386 ARVGGAssLENtVDL (in vivo and in vitro); S398 VDLHIsNsHPLsLts (in vitro); S402 IsNsHPLsLtsDQYK (in vivo and in vitro); S396 NtVDLHIsNsHPLsL (in vivo and in vitro)
- IRF7 (interferon regulatory factor 7): S477 VssLDSSsLsLCLsS (in vivo and in vitro); S479 sLDSSsLsLCLsSAN (in vivo and in vitro); S471 GTQREGVssLDSSsL (in vitro); S472 TQREGVssLDSSsLs (in vitro)
- NFATC1 (nuclear factor of activated T cells 1): S324 NALTTDSsLDLGDGV (in vitro); S151 VLPSSKRsPstATLs (in vitro); S161 tATLsLPsLEAYRDP (in vivo and in vitro); S117 DGAPALEsPRIEITS (in vitro)
- NFKBIA (NFKB inhibitor alpha): S32 LLDDRHDsGLDsMkD (in vivo); S36 RHDsGLDsMkDEEyE (in vivo)
- PBXIP1 (PBX homeobox interacting protein 1): S147 REEGRCsssDDDtDV (in vitro)
- PELI1 (pellino E3 ubiquitin protein ligase 1): T80 DQHsIsYtLsRAQtV in Pellino (in vitro); T288 QCPVGFNtLAFPsMk in Pellino (in vitro); S293 FNtLAFPsMkRkDVV in Pellino (in vitro); S76 IsNKDQHsIsYtLsR in Pellino (in vitro)
- RELA (RELA proto-oncogene, NF-kB subunit): S536 sGDEDFSsIADMDFS (in vivo and in vitro); S468 AVFTDLAsVDNsEFQ (in vivo and in vitro)
- RIGI (RNA sensor RIG-I): S855 PKPkQFssFEkRAKI in RIG-I_C-RD (in vitro)
- STAT2 (signal transducer and activator of transcription 2): T404 IWDFGYLtLVEQRSG in STAT_bind (in vivo and in vitro)
- TRAF2 (TNF receptor associated factor 2): S11 AsVtPPGsLELLQPG (in vivo)
- XIAP (X-linked inhibitor of apoptosis): S430 QDESSQtsLQkEIst (in vivo and in vitro)
- YAP1 (Yes1 associated transcriptional regulator): S419 tPDDFLNsVDEMDTG (in vivo and in vitro)
